JNK activation is essential for activation of MEK/ERK signaling in IL-1Beta-induced COX-2 expression in synovial fibroblasts
JNK activation is essential for activation of MEK/ERK signaling in IL-1β-induced COX-2 expression in synovial fibroblasts. Taku Kitanaka, et al. Sci Rep. 2017;7:39914. PMC5215076, F8

In IL-1β-stimulated fibroblasts, phosphorylation of JNK1 leads to the activation of MEK/ERK signaling, which contributes to COX-2 expression and prostaglandin E2 (PGE2) synthesis, whereas JNK2 pathway suppresses COX-2 expression. Activation of the p38 pathway also contributes to COX-2 expression and prostaglandin E2 (PGE2) synthesis independently of the JNK1/MEK/ERK1/2 pathway.

Text mining of the figure suggests these Homo sapiens genes: AIMP2, IL1B, MAPK8, MAP2K7, MAP2K1, MAP2K2, CRK, MAPK14, MAPK1, GRAP2, AHSA1, POLDIP2, MAPK11, MAPK12, MAPK13, MAPK9, EPHB2, MAPK3, PTGS2
